MIBiG BGC0001120: burkholderic acid

Organism: Burkholderia thailandensis E264 (NCBI taxon 271848)
Biosynthetic class: NRPS, Type I; PKS, Type I
Locus: CP000085.1, positions 2543245-2580940. Evidence linking the locus to the compound: Knock-out studies; Gene expression correlated with compound production
Annotation: completeness complete, quality questionable, entry retired (Duplicate of BGC0001102).

Compounds
- burkholderic acid: C18H26O4, 306.1831 Da; SMILES CCCCCCC/C=C(C)/C(O)=C1C=C(OC/1=O)C(CC)=O; bioactivity: antibacterial, cytotoxic, siderophore, virulence factor; database ids pubchem:102448589, chemspider:28536046

Assembly line
Module A2 on ABC36203 (PKS modular): ketosynthase - acyltransferase - ketoreductase - hydroxylase - ACP
Module B0 on ABC35796 (PKS trans at starter): ACP
Module B1 on ABC35796 (PKS modular): ketosynthase - acyltransferase - ketoreductase (stereochemistry A) - methyltransferase - ACP
Module B2 on ABC35796 (PKS trans at): ketosynthase - ACP

Genes, in cluster order
- BTH_I2260 (ABC36863.1): carbohydrate kinase, PfkB family. predicted role: biosynthetic, additional
- BTH_I2261 (ABC37581.1): beta-ketothiolase. predicted role: biosynthetic, additional
- BTH_I2262 (ABC38748.1): hypothetical protein
- metC (BTH_I2263, ABC39448.1): cystathionine beta-lyase. predicted role: biosynthetic, additional; EC 4.4.1.8
- BTH_I2264 (ABC39314.1): phosphoserine phosphatase
- BTH_I2265 (ABC38375.1): conserved hypothetical protein
- BTH_I2266 (ABC37205.1): membrane protein, putative
- BTH_I2267 (ABC36682.1): ABC transporter, ATP-binding protein. predicted role: transport
- BTH_I2268 (ABC39026.1): AsmA family protein
- BTH_I2269 (ABC38495.1): ABC transporter, ATP-binding protein. predicted role: transport
- BTH_I2270 (ABC37540.1): outer membrane porin OpcP
- BTH_I2271 (ABC36740.1): aldehyde dehydrogenase. predicted role: biosynthetic, additional
- BTH_I2272 (ABC39474.1): oxidoreductase, 2-nitropropane dioxygenase family
- BTH_I2273 (ABC37264.1): outer membrane protein, OmpW family
- BTH_I2274 (ABC38497.1): Protein of unknown function (DUF1289) family
- BTH_I2275 (ABC38269.1): manganese/iron transporter, NRAMP family
- BTH_I2276 (ABC37002.1): putrescine ABC transporter, periplasmic putrescine-binding protein. predicted role: biosynthetic, additional
- BTH_I2277 (ABC37732.1): putrescine ABC transporter, ATP-binding protein. predicted role: transport
- BTH_I2278 (ABC38093.1): putrescine ABC transporter, permease protein. predicted role: transport
- BTH_I2279 (ABC38819.1): putrescine ABC transporter, permease protein. predicted role: transport
- BTH_I2280 (ABC37446.1): membrane protein, putative
- BTH_I2281 (ABC37566.1): pyridine nucleotide-disulphide oxidoreductase. EC 1.-.-.-
- BTH_I2282 (ABC39027.1): metallo-beta-lactamase family protein. predicted role: biosynthetic, additional
- BTH_I2283 (ABC36658.1): sigma-54 dependent transcriptional regulator. predicted role: regulatory
- BTH_I2284 (ABC37439.1): conserved hypothetical protein
- BTH_I2285 (ABC36525.1): transcription regulator, Cro/CI family -related protein
- BTH_I2286 (ABC37131.1): conserved hypothetical protein
- BTH_I2287 (ABC39547.1): RND efflux system, outer membrane lipoprotein, NodT family. predicted role: transport
- BTH_I2288 (ABC39009.1): AcrB/AcrD/AcrF family protein. predicted role: transport

References: PMID 23055407, PMID 22765305

See also: BGC0001102